# MFS transporter, DHA1 family, spermine transporter
KEGG ortholog K28027
Symbol: TPO2_3

Functional classification
* KEGG Orthology (KO) > Brite Hierarchies > Protein families: signaling and cellular processes > Transporters
* Transporters > Major facilitator superfamily (MFS) > Drug transporters > Drug:H+ antiporter-1 (12 spanner) (DHA1) family

Genes in model organisms
* Saccharomyces cerevisiae (budding yeast): TPO2, TPO3
* Schizosaccharomyces pombe (fission yeast): SPOM_SPBC409.08

Cross-references
* COG: COG2814
* TC: 2.A.1.2.66 2.A.1.2.67 2.A.1.2

References
* Tomitori H et al. Multiple polyamine transport systems on the vacuolar membrane in yeast. Biochem J 353:681-8 (2001) PMID:11171066
* Fernandez-Aguado M et al. The transport of phenylacetic acid across the peroxisomal membrane is mediated by the PaaT protein in Penicillium chrysogenum. Appl Microbiol Biotechnol 97:3073-84 (2013) PMID:23053082
